Beijing Mycobacterium tuberculosis (M
Activation of the Wnt Pathway by Mycobacterium tuberculosis: A Wnt–Wnt Situation. Tomás Villaseñor, et al. Front Immunol. 2017;8:50. PMC5285348, F9

The Beijing Mycobacterium tuberculosis (M. tuberculosis) strains regulate the Wnt pathway during macrophage infection of healthy individuals or that of macrophages from patients with active tuberculosis by enhancing miR485 and reducing miR150 levels, respectively. An enrichment pathway analysis performed in the WebGestalt platform using the Kyoto Encyclopedia of Genes and Genomes indicates that the miRNA485 potentiates the canonical Wnt pathway through negatively regulating protein levels involved in the inhibition of these pathways, while by controlling the protein levels of key signaling molecules might inhibit the non-canonical Wnt pathway. In contrast, miR150 has clear inhibitory effect on both the canonical and non-canonical Wnt pathway. Thus, through differentially regulating the expression of these two miRNAs, the Beijing M. tuberculosis strains promote the Wnt canonical pathway.

Possible Homo sapiens genes, matched automatically to the figure's text: SOST, CER1, NOTUM, RHOA, APC, CTNNB1, LEF1
